VEGFR1: pathway-derived functional interactions
Reactome functional interaction network. Organism: Homo sapiens.

VEGFR1 acts on [activation] BCAR1, GRB2, JAK2, PIK3CA, PIK3R1, SHC1.
VEGFR1 is functionally linked, without direction, to [same complex, shared input] VEGF.